Relations of Homo sapiens SNORD24 in Comparative Toxicogenomics Database, through Pathway Commons

SNORD24 is affected by versicolorin A [PMID 32106047].